Ethanol Degradation (MetaCyc pathway class)

ModelSEED biochemistry holds 7 reactions in this class.

Broader classes: Alcohol Degradation; Degradation/Utilization/Assimilation

Pathways whose reactions all fall in this class (6):
- acetaldehyde biosynthesis I (1 reactions)
- acetate conversion to acetyl-CoA (1 reactions)
- ethanol degradation I (2 reactions)
- ethanol degradation II (3 reactions)
- ethanol degradation III (4 reactions)
- ethanol degradation IV (3 reactions)